Curated chemical-gene interactions, Comparative Toxicogenomics Database
Organism: Homo sapiens

Interactions in context:
- APEH protein results in increased metabolism of the compound (PMID 20551238)
- Carbapenems inhibits the reaction [APEH protein results in increased metabolism of the compound] (PMID 20551238)

Compound: valproic acid glucuronide (MeSH C041285)
